Ortholog: ubiquitin-like protein Nedd8
KEGG ortholog K12158
Symbol: NEDD8

Functional classification:
KEGG Orthology (KO) > Brite Hierarchies > Protein families: genetic information processing > Ubiquitin system
Ubiquitin system > Ubiquitins and ubiquitin-like proteins > Ubiquitin-like proteins (UBLs)

Genes in model organisms:
Homo sapiens (human): NEDD8
Mus musculus (house mouse): Nedd8
Drosophila melanogaster (fruit fly): Nedd8
Caenorhabditis elegans (nematode): ned-8
Saccharomyces cerevisiae (budding yeast): RUB1
Arabidopsis thaliana (thale cress): RUB3, RUB1, UBQ7
Rattus norvegicus (rat): Nedd8
Danio rerio (zebrafish): nedd8, nedd8l
Schizosaccharomyces pombe (fission yeast): ned8
Oryza sativa japonica (Japanese rice): NEDD8

References:
Liakopoulos D et al. A novel protein modification pathway related to the ubiquitin system. EMBO J 17:2208-14 (1998) PMID:9545234
Amir RE et al. The NEDD8 pathway is essential for SCF(beta -TrCP)-mediated ubiquitination and processing of the NF-kappa B precursor p105. J Biol Chem 277:23253-9 (2002) doi:10.1074/jbc.M200967200
